Reaction: pentalenolactone-D,2-oxoglutarate:oxygen oxidoreductase
KEGG reaction R10143

Equation
Pentalenolactone D + 2-Oxoglutarate + Oxygen <=> Pentalenolactone E + Succinate + CO2 + H2O

Compounds
H2O (C00001, H2O)
Oxygen (C00007, O2)
CO2 (C00011, CO2)
2-Oxoglutarate (C00026, C5H6O5)
Succinate (C00042, C4H6O4)
Pentalenolactone E (C20398, C15H18O4)
Pentalenolactone D (C20399, C15H20O4)

Substrate-product pairs
Pentalenolactone E / Pentalenolactone D (RC03059)

Enzymes
pentalenolactone F synthase (EC 1.14.11.36)

Comment
first step of two-step reaction (see R10145, R10143+R10144)

Cross-references
RHEA: 34586
